N,N'-diacetylbacillosaminyl-diphospho-undecaprenol alpha-1,3-N-acetylgalactosaminyltransferase
Rhea reaction RHEA:34511

Enzyme classification: EC 2.4.1.290, N,N'-diacetylbacillosaminyl-diphospho-undecaprenol alpha-1,3-N-acetylgalactosaminyltransferase
Equation: N,N'-diacetyl-alpha-D-bacillosaminyl-tri-trans,hepta-cis-undecaprenyl diphosphate + UDP-N-acetyl-alpha-D-galactosamine = N-acetyl-alpha-D-galactosaminyl-(1->3)-N,N'-diacetyl-alpha-D-bacillosaminyl-tri-trans,hepta-cis-undecaprenyl diphosphate + UDP + H(+)
Left side:
- N,N'-diacetyl-alpha-D-bacillosaminyl-tri-trans,hepta-cis-undecaprenyl diphosphate [N,N'-diacetyl-α-D-bacillosaminyl-tritrans,heptacis-undecaprenyl diphosphate(2−)]: CHEBI:68672; formula C65H106N2O11P2, charge -2; SMILES CC(=O)N[C@H]1[C@@H](OP(=O)([O-])OP(=O)([O-])OC/C=C(/C)CC/C=C(/C)CC/C=C(/C)CC/C=C(/C)CC/C=C(/C)CC/C=C(/C)CC/C=C(/C)CC/C=C(\C)CC/C=C(\C)CC/C=C(\C)CCC=C(C)C)O[C@H](C)[C@@H](NC(C)=O)[C@@H]1O
- UDP-N-acetyl-alpha-D-galactosamine [UDP-N-acetyl-α-D-galactosamine(2−)]: CHEBI:67138; formula C17H25N3O17P2, charge -2; SMILES CC(=O)N[C@H]1[C@@H](OP(=O)([O-])OP(=O)([O-])OC[C@H]2O[C@@H](n3ccc(=O)[nH]c3=O)[C@H](O)[C@@H]2O)O[C@H](CO)[C@H](O)[C@@H]1O
Right side:
- N-acetyl-alpha-D-galactosaminyl-(1->3)-N,N'-diacetyl-alpha-D-bacillosaminyl-tri-trans,hepta-cis-undecaprenyl diphosphate [N-acetyl-α-D-galactosaminyl-(1→3)-N,N'-diacetyl-α-D-bacillosaminyl-tritrans,heptacis-undecaprenyl diphosphate(2−)]: CHEBI:68652; formula C73H119N3O16P2, charge -2; SMILES CC(=O)N[C@H]1[C@@H](O[C@@H]2[C@@H](NC(C)=O)[C@@H](OP(=O)([O-])OP(=O)([O-])OC/C=C(/C)CC/C=C(/C)CC/C=C(/C)CC/C=C(/C)CC/C=C(/C)CC/C=C(/C)CC/C=C(/C)CC/C=C(\C)CC/C=C(\C)CC/C=C(\C)CCC=C(C)C)O[C@H](C)[C@H]2NC(C)=O)O[C@H](CO)[C@H](O)[C@@H]1O
- UDP [UDP(3−)]: CHEBI:58223; formula C9H11N2O12P2, charge -3; SMILES O=c1ccn([C@@H]2O[C@H](COP(=O)([O-])OP(=O)([O-])[O-])[C@@H](O)[C@H]2O)c(=O)[nH]1
- H(+) [hydron]: CHEBI:15378; formula H, charge 1; SMILES [H+]
Reaction SMILES (left to right): CC(=O)N[C@H]1[C@@H](OP(=O)([O-])OP(=O)([O-])OC/C=C(/C)CC/C=C(/C)CC/C=C(/C)CC/C=C(/C)CC/C=C(/C)CC/C=C(/C)CC/C=C(/C)CC/C=C(\C)CC/C=C(\C)CC/C=C(\C)CCC=C(C)C)O[C@H](C)[C@@H](NC(C)=O)[C@@H]1O.CC(=O)N[C@H]1[C@@H](OP(=O)([O-])OP(=O)([O-])OC[C@H]2O[C@@H](N3C=CC(=O)NC3=O)[C@H](O)[C@@H]2O)O[C@H](CO)[C@H](O)[C@@H]1O>>CC(=O)N[C@H]1[C@@H](O[C@@H]2[C@@H](NC(C)=O)[C@@H](OP(=O)([O-])OP(=O)([O-])OC/C=C(/C)CC/C=C(/C)CC/C=C(/C)CC/C=C(/C)CC/C=C(/C)CC/C=C(/C)CC/C=C(/C)CC/C=C(\C)CC/C=C(\C)CC/C=C(\C)CCC=C(C)C)O[C@H](C)[C@H]2NC(C)=O)O[C@H](CO)[C@H](O)[C@@H]1O.O=C1C=CN([C@@H]2O[C@H](COP(=O)([O-])OP(=O)([O-])[O-])[C@@H](O)[C@H]2O)C(=O)N1.[H+]
Status: approved, chemically balanced.
Gene Ontology function: GO:0102335 N,N'-diacetylbacillosaminyl-diphospho-undecaprenol alpha-1,3-N-acetylgalactosaminyltransferase activity
Cross-references: MetaCyc RXN-13274; KEGG R10188

Enzymes curated in Swiss-Prot (1 proteins, 1 organisms):
- Campylobacter jejuni subsp. jejuni serotype O:2 (strain ATCC 700819 / NCTC 11168): pglA, N,N'-diacetylbacillosaminyl-diphospho-undecaprenol alpha-1,3-N-acetylgalactosaminyltransferase (Q0P9C9; experimental; PMID:16186480)

Literature: PMID:16186480
